alveolar rhabdomyosarcoma
Organism: Homo sapiens
Source: CancerGeneCensus, tumour types somatic

Members (4):
1. FOXO1, NCOA1, PAX3, PAX7